Pathway figure: Schematic model
Paper: Polyubiquitination Events Mediate Polymethylmethacrylate (PMMA) Particle Activation of NF-κB Pathway. Yasuhiro Yamanaka, et al. J Biol Chem. 2011 Jul 8;286(27):23735-23741. PMC3129154, F9
Possible Homo sapiens genes, matched automatically to the figure's text: PARTICL, UBE2N, TRAF6, IKBKG, NFKB1, TAB1, TAB2, TAB3, MAP3K7, NR2C2, IKBKB

Caption: Schematic model. PMMA particles induce TRAF6-dependent signaling by undefined mechanism. Cellular levels of the E2 UBC13 increase coinciding with TRAF6 poly-ubiquitination. These events facilitate binding of NEMO and TAK1, and activate the latter. IKK2 is recruited to NEMO and activated through its phosphorylation (p) by TAK1 and in turn it phosphorylates IκB leading to activation of NF-κB. Knockdown of TRAF6 or deletion of TAK1 blunts NEMO ubiquitination and hinders activation of NF-κB pathway.
